4,5,6,7-tetrabromobenzotriazole
Rattus norvegicus, Comparative Toxicogenomics Database, MeSH C405354

Interactions in context:
- 4,5,6,7-tetrabromobenzotriazole inhibits the reaction [FGF14 protein binds to SCN2A protein] (PMID 26917740)
- 4,5,6,7-tetrabromobenzotriazole inhibits the reaction [FGF14 protein binds to SCN8A protein] (PMID 26917740)
- 4,5,6,7-tetrabromobenzotriazole results in decreased expression of and affects the localization of FGF14 protein (PMID 26917740)
